Organism: Homo sapiens

Regulation collected from pathway and interaction resources:
1. KLRK1 (NKG2-D type II integral membrane protein) acts on [this gene product] [Cellinker, HPRD, IntAct; PMID 12732206, 14508119, 23679194, 24223577, 19436053, 19658097, 28559451]
2. FOXP3 (Forkhead box protein P3) regulates transcription of [this gene product] [HTRIdb; PMID 20554955]

Intercellular roles and location: adhesion, cell adhesion, cell surface, cell surface ligand, ecm, extracellular, intracellular, ligand, plasma membrane, plasma membrane transmembrane, secreted, transmembrane, transmembrane predicted

Target: RAET1E
Identifier: Q8TD07
Protein name: Retinoic acid early transcript 1E